Curated chemical-gene interactions, Comparative Toxicogenomics Database
Organism: Mus musculus

Interactions in context:
- the compound inhibits the reaction [Isoflurane results in decreased phosphorylation of AKT1 protein] (PMID 34553399)

Effects on cell and tissue processes:
- the compound inhibits the reaction [Isoflurane results in increased positive regulation of apoptotic process], in Hippocampus (PMID 34553399)
- 2-(4-morpholinyl)-8-phenyl-4H-1-benzopyran-4-one inhibits the reaction [the compound inhibits the reaction [Isoflurane results in increased positive regulation of autophagy]], in Hippocampus (PMID 34553399)
- the compound inhibits the reaction [Isoflurane results in increased positive regulation of autophagy], in Hippocampus (PMID 34553399)
- the compound inhibits the reaction [Isoflurane results in decreased positive regulation of cell population proliferation], in Hippocampus (PMID 34553399)
- the compound inhibits the reaction [Isoflurane results in increased positive regulation of reactive oxygen species biosynthetic process], in Hippocampus (PMID 34553399)

Compound: fraxetin (MeSH C105671)
